L-lysine biosynthesis via DAP pathway in Listeria monocytogenes serotype 4b (strain CLIP80459)

Class: Amino-acid biosynthesis

Sub-pathway: (S)-tetrahydrodipicolinate from L-aspartate
Step 3 of 4: 4-hydroxy-tetrahydrodipicolinate synthase, gene dapA (Lm4b_01445), UniProt C1L2Z1, EC 4.3.3.7
  L-aspartate 4-semialdehyde + pyruvate = (2S,4S)-4-hydroxy-2,3,4,5-tetrahydrodipicolinate + H2O + H(+) [RHEA:34171]
  Location: Cytoplasm
  Function: Catalyzes the condensation of (S)-aspartate-beta-semialdehyde [(S)-ASA] and pyruvate to 4-hydroxy-tetrahydrodipicolinate (HTPA).
  Evidence for the pathway: by sequence model
Step 4 of 4: 4-hydroxy-tetrahydrodipicolinate reductase, gene dapB (Lm4b_01924), UniProt C1KWK7, EC 1.17.1.8
  (S)-2,3,4,5-tetrahydrodipicolinate + NAD(+) + H2O = (2S,4S)-4-hydroxy-2,3,4,5-tetrahydrodipicolinate + NADH + H(+) [RHEA:35323]
  (S)-2,3,4,5-tetrahydrodipicolinate + NADP(+) + H2O = (2S,4S)-4-hydroxy-2,3,4,5-tetrahydrodipicolinate + NADPH + H(+) [RHEA:35331]
  Location: Cytoplasm
  Evidence for the pathway: by sequence model

Sub-pathway: LL-2,6-diaminopimelate from (S)-tetrahydrodipicolinate (acetylase route)
Step 1 of 3: 2,3,4,5-tetrahydropyridine-2,6-dicarboxylate N-acetyltransferase, gene dapH (Lm4b_01031), UniProt C1L1T2, EC 2.3.1.89
  (S)-2,3,4,5-tetrahydrodipicolinate + acetyl-CoA + H2O = L-2-acetamido-6-oxoheptanedioate + CoA [RHEA:13085]
  Function: Catalyzes the transfer of an acetyl group from acetyl-CoA to tetrahydrodipicolinate.
  Evidence for the pathway: by sequence model
Step 3 of 3: N-acetyldiaminopimelate deacetylase, gene Lm4b_01032, UniProt C1L1T3, EC 3.5.1.47
  N-acetyl-(2S,6S)-2,6-diaminopimelate + H2O = (2S,6S)-2,6-diaminopimelate + acetate [RHEA:20405]
  Function: Catalyzes the conversion of N-acetyl-diaminopimelate to diaminopimelate and acetate.
  Evidence for the pathway: by sequence model

Sub-pathway: DL-2,6-diaminopimelate from LL-2,6-diaminopimelate
Step 1 of 1: Diaminopimelate epimerase, gene dapF (Lm4b_02030), UniProt C1KWW2, EC 5.1.1.7
  (2S,6S)-2,6-diaminopimelate = meso-2,6-diaminopimelate [RHEA:15393]
  Location: Cytoplasm
  Function: Catalyzes the stereoinversion of LL-2,6-diaminopimelate (L,L-DAP) to meso-diaminopimelate (meso-DAP), a precursor of L-lysine and an essential component of the bacterial peptidoglycan.
  Evidence for the pathway: by sequence model
